Pathway: tRNA-queuosine biosynthesis
Organism: Francisella tularensis subsp. tularensis (strain SCHU S4 / Schu 4)

Class: tRNA modification

Member: S-adenosylmethionine:tRNA ribosyltransferase-isomerase, gene queA (FTT_1215c), UniProt Q5NFL9, EC 2.4.99.17
  7-aminomethyl-7-carbaguanosine(34) in tRNA + S-adenosyl-L-methionine = epoxyqueuosine(34) in tRNA + adenine + L-methionine + 2 H(+) [RHEA:32155]
  Location: Cytoplasm
  Evidence for the pathway: by sequence model
Member: Queuine tRNA-ribosyltransferase, gene tgt (FTT_1120c), UniProt Q5NFU8, EC 2.4.2.29
  7-aminomethyl-7-carbaguanine + guanosine(34) in tRNA = 7-aminomethyl-7-carbaguanosine(34) in tRNA + guanine [RHEA:24104]
  Cofactors: Zn(2+)
  Evidence for the pathway: by sequence model
